Ortholog: phosphatidylinositol-4,5-bisphosphate 3-kinase catalytic subunit alpha/beta/delta
KEGG ortholog K00922
Symbol: PIK3CA_B_D
EC: 2.7.1.153

## Reactions catalysed
ATP + 1-Phosphatidyl-D-myo-inositol 4,5-bisphosphate <=> ADP + Phosphatidylinositol-3,4,5-trisphosphate (R04545)

## Pathways
Inositol phosphate metabolism (map00562)
Metabolic pathways (map01100)
EGFR tyrosine kinase inhibitor resistance (map01521)
Endocrine resistance (map01522)
Platinum drug resistance (map01524)
ErbB signaling pathway (map04012)
Ras signaling pathway (map04014)
Rap1 signaling pathway (map04015)
cAMP signaling pathway (map04024)
Chemokine signaling pathway (map04062)
HIF-1 signaling pathway (map04066)
FoxO signaling pathway (map04068)
Phosphatidylinositol signaling system (map04070)
Sphingolipid signaling pathway (map04071)
Phospholipase D signaling pathway (map04072)
Hormone signaling (map04081)
Autophagy - animal (map04140)
Phagosome (map04145)
mTOR signaling pathway (map04150)
PI3K-Akt signaling pathway (map04151)
AMPK signaling pathway (map04152)
Apoptosis (map04210)
Longevity regulating pathway (map04211)
Longevity regulating pathway - worm (map04212)
Longevity regulating pathway - multiple species (map04213)
Cellular senescence (map04218)
Axon guidance (map04360)
Axon regeneration (map04361)
VEGF signaling pathway (map04370)
Osteoclast differentiation (map04380)
Focal adhesion (map04510)
IgSF CAM signaling (map04517)
Integrin signaling (map04518)
Signaling pathways regulating pluripotency of stem cells (map04550)
Platelet activation (map04611)
Neutrophil extracellular trap formation (map04613)
Toll-like receptor signaling pathway (map04620)
C-type lectin receptor signaling pathway (map04625)
JAK-STAT signaling pathway (map04630)
Natural killer cell mediated cytotoxicity (map04650)
T cell receptor signaling pathway (map04660)
B cell receptor signaling pathway (map04662)
Fc epsilon RI signaling pathway (map04664)
Fc gamma R-mediated phagocytosis (map04666)
TNF signaling pathway (map04668)
Leukocyte transendothelial migration (map04670)
Neurotrophin signaling pathway (map04722)
Cholinergic synapse (map04725)
Inflammatory mediator regulation of TRP channels (map04750)
Regulation of actin cytoskeleton (map04810)
map04900 (map04900)
Insulin signaling pathway (map04910)
Progesterone-mediated oocyte maturation (map04914)
Estrogen signaling pathway (map04915)
Prolactin signaling pathway (map04917)
Thyroid hormone signaling pathway (map04919)
Regulation of lipolysis in adipocytes (map04923)
Relaxin signaling pathway (map04926)
GnRH secretion (map04929)
Type II diabetes mellitus (map04930)
Insulin resistance (map04931)
Non-alcoholic fatty liver disease (map04932)
AGE-RAGE signaling pathway in diabetic complications (map04933)
Growth hormone synthesis, secretion and action (map04935)
Aldosterone-regulated sodium reabsorption (map04960)
Carbohydrate digestion and absorption (map04973)
Alzheimer disease (map05010)
Spinocerebellar ataxia (map05017)
Prion disease (map05020)
Bacterial invasion of epithelial cells (map05100)
Shigellosis (map05131)
Salmonella infection (map05132)
Yersinia infection (map05135)
Chagas disease (map05142)
Amoebiasis (map05146)
Hepatitis C (map05160)
Hepatitis B (map05161)
Measles (map05162)
Human cytomegalovirus infection (map05163)
Influenza A (map05164)
Human papillomavirus infection (map05165)
Human T-cell leukemia virus 1 infection (map05166)
Kaposi sarcoma-associated herpesvirus infection (map05167)
Herpes simplex virus 1 infection (map05168)
Epstein-Barr virus infection (map05169)
Human immunodeficiency virus 1 infection (map05170)
Coronavirus disease - COVID-19 (map05171)
Pathways in cancer (map05200)
Viral carcinogenesis (map05203)
Proteoglycans in cancer (map05205)
MicroRNAs in cancer (map05206)
Chemical carcinogenesis - receptor activation (map05207)
Chemical carcinogenesis - reactive oxygen species (map05208)
Colorectal cancer (map05210)
Renal cell carcinoma (map05211)
Pancreatic cancer (map05212)
Endometrial cancer (map05213)
Glioma (map05214)
Prostate cancer (map05215)
Melanoma (map05218)
Chronic myeloid leukemia (map05220)
Acute myeloid leukemia (map05221)
Small cell lung cancer (map05222)
Non-small cell lung cancer (map05223)
Breast cancer (map05224)
Hepatocellular carcinoma (map05225)
Gastric cancer (map05226)
Central carbon metabolism in cancer (map05230)
Choline metabolism in cancer (map05231)
PD-L1 expression and PD-1 checkpoint pathway in cancer (map05235)
Diabetic cardiomyopathy (map05415)
Lipid and atherosclerosis (map05417)
Fluid shear stress and atherosclerosis (map05418)

## Diseases
Non-small cell lung cancer (H00014)
Gastric cancer (H00018)
Colorectal cancer (H00020)
Ovarian cancer (H00027)
Breast cancer (H00031)
Hepatocellular carcinoma (H00048)
Cerebral cavernous malformation (H00534)
Cowden syndrome (H01222)
Activated PI3K-delta syndrome (H01387)
Primary immunodeficiency disease (H01725)
Congenital lipomatous overgrowth, vascular malformations, and epidermal nevi (H01912)
Desmoplastic small round cell tumor (H01985)
Megalencephaly-capillary malformation syndrome (H02153)
CLAPO syndrome (H02297)
Roifman-Chitayat syndrome (H02585)
Epidermal nevus (H02627)
Macrodactyly (H02647)
Seborrheic keratosis (H02921)
Hemifacial myohyperplasia (H03072)

## Functional classification
KEGG Orthology (KO) > Brite Hierarchies > Protein families: genetic information processing > Membrane trafficking
Enzymes > 2. Transferases > 2.7  Transferring phosphorus-containing groups > 2.7.1  Phosphotransferases with an alcohol group as acceptor > 2.7.1.153  phosphatidylinositol-4,5-bisphosphate 3-kinase
Membrane trafficking > Endocytosis > Rab GTPases and associated proteins > Rab associated proteins

## Genes in model organisms
Homo sapiens (human): PIK3CA, PIK3CB, PIK3CD, PIK3CG
Mus musculus (house mouse): Pik3ca, Pik3cd, Pik3cg, Pik3cb
Drosophila melanogaster (fruit fly): Pi3K92E
Caenorhabditis elegans (nematode): age-1
Rattus norvegicus (rat): 134484121, Pik3ca, Pik3cg, Pik3cd, Pik3cb
Danio rerio (zebrafish): pik3cb, pik3cd, pik3ca, zgc:158659

## Cross-references
GO: 0046934

## References
Volinia S et al. Molecular cloning, cDNA sequence, and chromosomal localization of the human phosphatidylinositol 3-kinase p110 alpha (PIK3CA) gene. Genomics 24:472-7 (1994) PMID:7713498
Hu P et al. Cloning of a novel, ubiquitously expressed human phosphatidylinositol 3-kinase and identification of its binding site on p85. Mol Cell Biol 13:7677-88 (1993) PMID:8246984
Vanhaesebroeck B et al. P110delta, a novel phosphoinositide 3-kinase in leukocytes. Proc Natl Acad Sci U S A 94:4330-5 (1997) PMID:9113989
